A compound

## Properties
  Formula: C20H32O3
  Exact mass: 320.2351
  Mol weight: 320.4663

This compound is 17beta-Methoxyandrost-5-ene-3beta,16beta-diol.
KEGG compound C15138

## Cross-references
  PubChem: 17396135
  ChEBI: 79656
  NIKKAJI: J2.793.107C
